Intrinsic pathway of apoptosis
Non-apoptotic functions of BCL-2 family proteins. Atan Gross, et al. Cell Death Differ. 2017 Aug;24(8):1348-1358. PMC5520452, F2

The intrinsic pathway of apoptosis. In response to stress signals, interactions among the different classes of BCL-2 family members at the outer mitochondrial membrane determine whether the cell is to survive or whether multidomain pro-apoptotic family members oligomerize and lead to mitochondrial outer membrane permeabilization (MOMP) with the release of several factors, including cytochrome c, thereby committing the cell to apoptosis

Automatic matches of the figure's words to Homo sapiens gene names (unchecked): CASP7, CASP3, CASP8, CASP5, CASP2, CASP14, CASP1, CASP4, CASP9, CASP10, CASP6, CASP12
